Xanthines
organism not stated, Comparative Toxicogenomics Database, MeSH D014970

Xanthines results in decreased expression of:
- FOXP3 (PMID 24646699)

Interactions in context:
- Xanthines binds to and results in decreased activity of ADORA2B protein (PMID 24646699)
